Herbimycin A biosynthetic gene cluster (DoBISCUIT) (part 2 of 2)

Organism: Streptomyces hygroscopicus; strain AM 3672

- hbmN (Herb_00200, AY947889 72719-70662, -): putative carbamoyltransferase. 3.4 other modification; EC 2.1.3.-
  note: putative carbamoyltransferase; similar to GdmN
  PMID 16085885: Insights into the biosynthesis of the benzoquinone ansamycins geldanamycin and herbimycin, obtained by gene sequencing and disruption. (Appl Environ Microbiol. , 2005) Curator's comment: herbimycin生合成系gene clusterのクローニングを行い、同じbenzoquinone ansamycin系のgeldanamycin のgene clusterと比較し、一部の遺伝子欠損株を作成してその生合成における関与を調べた文献。 HbmN(2,058bp):carbamoyltransferase hbmN自体の機能実験は無し。 Related Reference ACC Q8KUG9 NITE Ansam_00230 PmId PMID 14624546: The post-polyketide synthase modification steps in the biosynthesis of the antitumor agent ansamitocin by Actinosynnema pretiosum. (J Am Chem Soc. , 2003) PMID 22195559: Dual carbamoylations on the polyketide and glycosyl moiety by asm21 result in extended ansamitocin biosynthesis. (Chem Biol. , 2011) Curator's comment: Blast 9th, id60%, 0.0 Actinosynnema pretiosum subsp. auranticum_asm21 O-carbamoyltransferase --- [PMID:14624546](2003) Actinosynnema pretiosumのansamitocin生合成gene clusterにある6genesの機能を、遺伝子不活化とmutantの化学分析によって調査。 それらはそれぞれ halogenase (asm12), carbamoyltransferase (asm21), 20-O-methyltransferase (asm7), 3-O-acyltransferase (asm19), epoxidase (asm11), N-methyltransferase (asm10) をコードし、ansamitocin形成において6つのPKS後修飾ステップを担う。 asm21 deletion mutantは、19-chloroproansamitocinと20-O-methyl-19-chloroproansamitocinを蓄積。これらにはcarbamoyl基がないことから、asm21はcarbamoyltransferaseをコードする。 --- [PMID:22195559](2011) asm21不活化mutantにおいて4つの産物が蓄積。 20-O-methyl-19-chloroproansamitocin ←固形培地での主要産物 19-chloroproansamitocin ←液体培地での主要産物 14-beta-hydroxy-20-O-methyl-19-chlo
- hbmH (Herb_00210, AY947889 73893-72781, -): putative glyceroyl-ACP biosynthesis protein putative 1,3-bisphospho-D-glycerate phosphatase/glyceroyltransferase. methoxymalonyl-ACP; 2.1 modification addition of extender units
  note: similar to FkbH (methoxymalonyl-ACP biosynthesis pathway protein)
  PMID 16085885: Insights into the biosynthesis of the benzoquinone ansamycins geldanamycin and herbimycin, obtained by gene sequencing and disruption. (Appl Environ Microbiol. , 2005) Curator's comment: herbimycin生合成系gene clusterのクローニングを行い、同じbenzoquinone ansamycin系のgeldanamycin のgene clusterと比較し、一部の遺伝子欠損株を作成してその生合成における関与を調べた文献。 HbmH(1,113bp):methoxymalonyl-ACP biosynthesis pathway hbmH自体の機能実験は無し。 Related Reference ACC Q1G727 NITE Oxzol_00080 PmId PMID 16895402: The bifunctional glyceryl transferase/phosphatase OzmB belonging to the HAD superfamily that diverts 1,3-bisphosphoglycerate into polyketide biosynthesis. (J Am Chem Soc. , 2006) Curator's comment: 13th, id65%, 1e-132 Streptomyces albus_ozmB Glyceroyl transferase/phosphatase OzmBは、まずD-3-phosphoglyceryl-S-OzmB中間体を形成するため、glycolytic poolからD-1,3-bisphosphoglycerateを隔離し、それからD-3-glyceryl-S-OzmB種を産出するためリン酸基を除去する(phosphataseとして働く)、そして最後にpolykeide生合成のためのステージをセットするためACPにglycoryl基を移動する(glyceryl transferaseとして働く)ことが実証された。 ・D-3-phosphoglycerate, ATP, Mg2+, and D-3-phosphoglycerate kinaseとOzmBのインキュベーションは、glyceryl-S-OzmBをもたらすことを質量分析で確認。 ・OzmBのglycerate付着部位はC(266)-R-V-V(270). ・tautomycin生合成gene cluster由来TtmDのholo-ACP変換型とglyceryl-S-OzmBからglyceryl-S-TtmDをもたらすので、glyceryl-S-OzmBはACPの4'-Ppant部分の-SH基へglycerylを移動できる。 ・脱リン酸化に重要であるaspartateを変異したOzmB(D14V)はD-3-phosphoglyceryl-S-OzmBをもたらし、phosphatase活性が廃止されている。 ACC Q8KUG4 NITE Ansam_00180 PmId PMID 11996558: Functional expression of genes involved in the biosynthesis of the novel polyketide chain
- hbmI (Herb_00220, AY947889 75002-73890, -): putative oxidoreductase. methoxymalonyl-ACP; 2.1 modification addition of extender units
  note: similar to FkbI (methoxymalonyl-ACP biosynthesis pathway protein)
  PMID 16085885: Insights into the biosynthesis of the benzoquinone ansamycins geldanamycin and herbimycin, obtained by gene sequencing and disruption. (Appl Environ Microbiol. , 2005) Curator's comment: herbimycin生合成系gene clusterのクローニングを行い、同じbenzoquinone ansamycin系のgeldanamycin のgene clusterと比較し、一部の遺伝子欠損株を作成してその生合成における関与を調べた文献。 HbmI(1,113bp):methoxymalonyl-ACP biosynthesis pathway hbmI自体の機能実験は無し。 Related Reference ACC Q9KIE5 NITE Asco_00090 PmId PMID 14623185: Crystal structure of an Acyl-ACP dehydrogenase from the FK520 polyketide biosynthetic pathway: insights into extender unit biosynthesis. (J Mol Biol. , 2003) PMID 15179529: Engineered biosynthesis of 16-membered macrolides that require methoxymalonyl-ACP precursors in Streptomyces fradiae. (Appl Microbiol Biotechnol. , 2004) Curator's comment: 12th(Q9KIE5) 65%, 1e-118 Streptomyces hygroscopicus subsp. ascomyceticus_fkbI FkbI --- [PMID: 14623185](2003) FkbIの構造解析。foldはacyl-CoA dehydrogenasesと似ている。しかし他のacyl-CoA dehydrogenasesとのsurface and substrate-binding siteの違いから、acyl-CoAよりもacyl-ACPを基質に取るのかもしれないと言っている。 --- [PMID: 15179529](2004) S.hygroscopicus由来fkbG-Kを導入することにより、S. fradiaeはmalonyl-CoA, methylmalonyl-CoA, ethylmalonyl-CoAに加えてmethoxymalonyl-ACPもPKS前駆体として利用できるようになることを、midecamycin PKS genes(最後から2番目の縮合ステップでmethoxymalonateを要求)の異種性発現産物で確認している。 ACC Q8KUG3 NITE Ansam_00170 PmId PMID 11960423: Identification of a set of genes involved in the formation of the substrate for the incorporation of the unusual "glycolate" chain extensio
- hbmJ (Herb_00230, AY947889 75274-74999, -): putative acyl carrier protein. methoxymalonyl-ACP; 2.1 modification addition of extender units
  note: similar to FkbJ (ACP in methoxymalonyl-ACP biosynthesis pathway)
  PMID 16085885: Insights into the biosynthesis of the benzoquinone ansamycins geldanamycin and herbimycin, obtained by gene sequencing and disruption. (Appl Environ Microbiol. , 2005) Curator's comment: herbimycin生合成系gene clusterのクローニングを行い、同じbenzoquinone ansamycin系のgeldanamycin のgene clusterと比較し、一部の遺伝子欠損株を作成してその生合成における関与を調べた文献。 HbmJ(276bp):ACP in methoxymalonyl-ACP biosynthesis pathway hbmJ自体の機能実験は無し。 Related Reference ACC Q8KUG2 NITE Ansam_00160 PmId PMID 11960423: Identification of a set of genes involved in the formation of the substrate for the incorporation of the unusual "glycolate" chain extension unit in ansamitocin biosynthesis. (J Am Chem Soc. , 2002) PMID 11996558: Functional expression of genes involved in the biosynthesis of the novel polyketide chain extension unit, methoxymalonyl-acyl carrier protein, and engineered biosynthesis of 2-desmethyl-2-methoxy-6-deoxyerythronolide B. (J Am Chem Soc. , 2002) Curator's comment: Blast 13th, id63%, 6e-19 Actinosynnema pretiosum subsp. auranticum_asm14 Acyl carrier protein --- [PMID:11960423](2002) CoAの代わりにSNACを使い13C-labelした2-hydroxymalonyl-SNAC or 2-methoxymalonyl-SNACを用いて取り込みを測定。側鎖前駆体isobutyrateと共にA. pretiostmz ATCC 31565に与えたが、ansamitocin P-3での同位体濃縮はなかった。したがって珍しいunitによる3つめの鎖伸長stepは、2-hydroxymalonyl-CoA or 2-methoxymalonyl-CoAを基質として使用しない。 珍しい伸長unitの合成に関連しそうなsubclusterにはACPであると予測されるORFが含まれた。これをコードするasm14を不活化するとansamitocin産生や新規化合物蓄積ができなかった。 よって鎖伸長反応の基質は、おそらく2-hydroxy- or 2-methoxymalonyl-ACPである。 また、asm15 mutantでは珍しい伸長unitの代わ
- hbmK (Herb_00240, AY947889 76137-75271, -): putative oxidoreductase. methoxymalonyl-ACP; 2.1 modification addition of extender units
  note: similar to FkbK (methoxymalonyl-ACP biosynthesis pathway protein)
  PMID 16085885: Insights into the biosynthesis of the benzoquinone ansamycins geldanamycin and herbimycin, obtained by gene sequencing and disruption. (Appl Environ Microbiol. , 2005) Curator's comment: herbimycin生合成系gene clusterのクローニングを行い、同じbenzoquinone ansamycin系のgeldanamycin のgene clusterと比較し、一部の遺伝子欠損株を作成してその生合成における関与を調べた文献。 HbmK(867bp):methoxymalonyl-ACP biosynthesis pathway hbmK自体の機能実験は無し。 Related Reference ACC Q8KUG1 NITE Ansam_00150 PmId PMID 11996558: Functional expression of genes involved in the biosynthesis of the novel polyketide chain extension unit, methoxymalonyl-acyl carrier protein, and engineered biosynthesis of 2-desmethyl-2-methoxy-6-deoxyerythronolide B. (J Am Chem Soc. , 2002) Curator's comment: 14th(Q8KUG1) 62%, 3e-80 Actinosynnema pretiosum subsp. auranticum_asm13 3-hydroxyacyl-CoA dehydrogenase S. lividansで、AT domainsのひとつがmethoxymalonateに特異的なATで置換されているerythromycin PKSのカセットとasm13-17を同時発現すると、予測された位置にmethoxymalonateが取り込まれた6- deoxyerythronolide Bの派生体が産生された。よって、asm13-17はmethoxymalonyl-ACP生合成に十分である。 ACC Q7BQ74 PmId PMID 16983083: Hydroxymalonyl-acyl carrier protein (ACP) and aminomalonyl-ACP are two additional type I polyketide synthase extender units. (Proc Natl Acad Sci U S A. , 2006) Curator's comment: 132nd(Q7BQ74) 37%, 1e-45 Bacillus cereus_zmaG ZmaG ZmaGは、珍しいPKS伸長units, hydroxymalonyl-ACP and aminomalonyl-ACPの生合成に共通して関連する。 ZmaE or ZmaIと共に働く。 ZmaI: eryl-ZmaH(ACP)→aminomalonyl-ZmaH(ACP) ZmaE: glyceryl-ZmaD(ACP)→hydroxymalonyl-ZmaD(ACP) ACC P52041 PmId PM
- hbmG (Herb_00250, AY947889 76381-77037, +): putative O-methyltransferase. methoxymalonyl-ACP; 2.1 modification addition of extender units; EC 2.1.1.-
  note: OMT; similar to FkbG (putative O-methyltransferase in methoxymalonyl-ACP biosynthesis)
  PMID 16085885: Insights into the biosynthesis of the benzoquinone ansamycins geldanamycin and herbimycin, obtained by gene sequencing and disruption. (Appl Environ Microbiol. , 2005) Curator's comment: herbimycin生合成系gene clusterのクローニングを行い、同じbenzoquinone ansamycin系のgeldanamycin のgene clusterと比較し、一部の遺伝子欠損株を作成してその生合成における関与を調べた文献。 HbmG(657bp):O-methyltransferase in methoxymalonyl-ACP biosynthesis hbmG自体の機能実験は無し。 Related Reference ACC Q8KUG5 NITE Ansam_00190 PmId PMID 11996558: Functional expression of genes involved in the biosynthesis of the novel polyketide chain extension unit, methoxymalonyl-acyl carrier protein, and engineered biosynthesis of 2-desmethyl-2-methoxy-6-deoxyerythronolide B. (J Am Chem Soc. , 2002) Curator's comment: 83rd(Q8KUG5) 57%, 1e-45 Actinosynnema pretiosum subsp. auranticum_asm17 O-methyltransferase S. lividansで、AT domainsのひとつがmethoxymalonateに特異的なATで置換されているerythromycin PKSのカセットとasm13-17を同時発現すると、予測された位置にmethoxymalonateが取り込まれた6-deoxyerythronolide Bの派生体が産生された。よって、asm13-17はmethoxymalonyl-ACP生合成に十分である。 また、methyltransferaseをコードするasm17を削除すると、そのhydroxy類似体ではなく6-deoxyerythronolide Bが得られたので、伸長unitのmethylationはその取り込みのために必要である。 ACC P28034 PmId PMID 1894629: Molecular cloning, induction and taxonomic distribution of caffeoyl-CoA 3-O-methyltransferase, an enzyme involved in disease resistance. (J Biol Chem. , 1991) PMID 9037150: Structure of the parsley caffeoyl-CoA O-methyltransferase gene, harbouring a novel elicitor responsive cis-acting element. (Plant Mol Biol. , 
- hbmRII (Herb_00260, AY947889 79917-77137, -): putative LuxR family transcriptional regulator. 4.1 transcriptional regulator
  note: putative transcriptional regulator; LuxR-type
  PMID 16085885: Insights into the biosynthesis of the benzoquinone ansamycins geldanamycin and herbimycin, obtained by gene sequencing and disruption. (Appl Environ Microbiol. , 2005) Curator's comment: herbimycin生合成系gene clusterのクローニングを行い、同じbenzoquinone ansamycin系のgeldanamycin のgene clusterと比較し、一部の遺伝子欠損株を作成してその生合成における関与を調べた文献。 HbmRII(2,781bp):LuxR-type transcriptional regulator hbmRII自体の機能実験は無し。 Related Reference ACC Q06BL5 NITE Gelda_00100 PmId PMID 18214443: The LuxR family members GdmRI and GdmRII are positive regulators of geldanamycin biosynthesis in Streptomyces hygroscopicus 17997. (Arch Microbiol. , 2008) Curator's comment: <gdmRII, Streptomyces hygroscopicus, BLAST 3; id=91%> gdmRI, gdmRIIのいずれか一方の欠損株ではgeldanamycinの生産が完全に消失し、欠損した遺伝子をプラスミドで相補すると geldanamycin生産が回復すること、二つの遺伝子の転写は独立に行われ互いを制御していないこと、二つの遺伝子の転写はpolyketide生合成に関与する遺伝子と協調し、post-PKS modification 遺伝子である gdmNとは協調していないことが示されており、gdmRI と gdmRIIはgeldanamycin 生合成経路におけるpolyketide 生合成遺伝子特異的なpositive regulatorsであると結論付けている。
- hbmO (Herb_00270, AY947889 81257-80193, -): putative aminodehydroquinate synthase. AHBA; 2.2 modification addition of starter unit; EC 4.2.3.-
  note: putative aminoDHQ synthase
  PMID 16085885: Insights into the biosynthesis of the benzoquinone ansamycins geldanamycin and herbimycin, obtained by gene sequencing and disruption. (Appl Environ Microbiol. , 2005) Curator's comment: herbimycin生合成系gene clusterのクローニングを行い、同じbenzoquinone ansamycin系のgeldanamycin のgene clusterと比較し、一部の遺伝子欠損株を作成してその生合成における関与を調べた文献。 HbmO(1,065bp):amino DHQ synthase hbmO自体の機能実験は無し。 Related Reference ACC O52549 NITE Rifam_00280 PmId PMID 11278540: Mutational analysis and reconstituted expression of the biosynthetic genes involved in the formation of 3-amino-5-hydroxybenzoic acid, the starter unit of rifamycin biosynthesis in amycolatopsis Mediterranei S699. (J Biol Chem. , 2001) Curator's comment: 21st, id70%, 1e-119 Amycolatopsis mediterranei_rifG 3-dehydroquinate synthase(EC 4.2.3.4)_rifG(aroB) [DoBISCUIT]putative aminodehydroquinate synthase rifamycinと関連ansamycinsのPKS starter 3-amino-5-hydroxybenzoic acid (AHBA)の生合成経路について調査。関連遺伝子の不活化、異種性発現、中間体を基質とした反応確認など。 RifG: Aminodehydroquinate synthase rifH, -G, and -J genesの遺伝子産物は shikimate biosynthesis pathwayに関連する酵素に似ている。rifH, G, Jの各mutantは成長に影響を与えないので、shikimate pathwayに直接関連しないことがわかる。また、mutantでもrifamycin B産生をある程度保つことから、shikimate pathwayのgeneが代替していると考えられる。 AHBA biosynthetic genesをプラスミドに組み込んだS. coelicolor YU105を使ってAHBA生産を調べると、AHBA biosynthetic genesが全て揃っている場合と比較して、rifGを除いた場合はAHBAの生産量が約10%にまで落ちることが示されており、rifGはAHBAの生産に関与していることが示されている。 ACC P0A4Z4 PmId PMID 17586643: Functional characterization by genetic complementation of aroB-encoded dehydroq
- hbmFdx (Herb_00280, AY947889 81528-81334, -): putative ferredoxin. 4.5 electron carrier
  note: ferredoxin
  PMID 16085885: Insights into the biosynthesis of the benzoquinone ansamycins geldanamycin and herbimycin, obtained by gene sequencing and disruption. (Appl Environ Microbiol. , 2005) Curator's comment: herbimycin生合成系gene clusterのクローニングを行い、同じbenzoquinone ansamycin系のgeldanamycin のgene clusterと比較し、一部の遺伝子欠損株を作成してその生合成における関与を調べた文献。 HbmFdx(195bp):ferredoxin hbmFdx自体の機能実験は無し。 Related Reference ACC P18325 PmId PMID 1846297: Ferredoxins from two sulfonylurea herbicide monooxygenase systems in Streptomyces griseolus. (Biochemistry. , 1991) Curator's comment: <Streptomyces griseolus, BLAST 2; id=69%> Ferredoxin-2(Fd-2)_subB sulfonylurea herbicideが誘発されたStreptomyces griseolusの可溶性タンパク質フラクションより、Fd-1 と Fd-2の二種類のフェレドキシンを精製し、どちらも、aerobic mixture of NADPH、spinach ferredoxin:NADP oxidoreductase、精製したcytochrome P-450SU1とherbicide基質にsulfonylurea monooxygenase活性を復元できることが示されている。また、cytochromes P-450, P-450SU1 (CYP105A1) と P-450SU2 (CYP105B1)は、それぞれFd-1 と Fd-2の近傍に位置していることが示されている。
- hbmP (Herb_00290, AY947889 82764-81571, -): putative cytochrome P450. C-4,5 desaturation; 3.3 modification reduction
  note: P450 (PikC subfamily)
  PMID 16085885: Insights into the biosynthesis of the benzoquinone ansamycins geldanamycin and herbimycin, obtained by gene sequencing and disruption. (Appl Environ Microbiol. , 2005) Curator's comment: herbimycin生合成系gene clusterのクローニングを行い、同じbenzoquinone ansamycin系のgeldanamycin のgene clusterと比較し、一部の遺伝子欠損株を作成してその生合成における関与を調べた文献。 HbmP(1,194bp):P450 hbmP自体の機能実験は無し。 HbmPに相当するGdm ORFはGdmP。gdmLの不活化はgeldanamycin産生に影響しなかったので、gdm04, gdmPのようなputative oxygenase genesが、geldanamycin と herbimycinに見られるbenzoquinoidとC-4,5二重結合の形成に関連するようだと述べている。 Related Reference ACC Q06BL3 NITE Gelda_00120 PmId PMID 21979086: Novel 4,5-dihydro-thiazinogeldanamycin in a gdmP mutant strain of Streptomyces hygroscopicus 17997. (Biosci Biotechnol Biochem. , 2011) PMID 22849774: Identification of 4,5-dihydro-4-hydroxygeldanamycins as shunt products of geldanamycin biosynthesis. (J Nat Prod. , 2012) PMID 23656556: 19-[(1'S,4'R)-4'-Hydroxy-1'-methoxy-2'-oxopentyl]geldanamycin, a natural geldanamycin analogue from Streptomyces hygroscopicus 17997. (J Nat Prod. , 2013) Curator's comment: Blast 3rd, id94%, 0.0 Streptomyces hygroscopicus 17997_gdmP GdmP --- [PMID:21979086](2011) S.hygroscopicus 17997のgdmP mutantから、4,5-dihydro-geldanamycin と 4,5-dihydro-thiazinogeldanamycin を検出。 後者は中度のanti-HSV-1-virus activityを示し、geldanamycinよりも高い水溶解度を示した。 --- [PMID:22849774](2012) GdmPはgeldanamycin生合成でdesaturaseとして働くCYP450 oxidaseである([PMID:18600054] を引用)。 S.hygroscopicus 17997株と、そのgdmP gene disruption mutantの産物を比較。 wild 17997株からのみ、 ・(4S)-
- hbmRI (Herb_00300, AY947889 85764-82921, -): putative LuxR family transcriptional regulator. 4.1 transcriptional regulator

PKS Type: TypeI modular
Starter Unit: 3-amino-5-hydroxybenzoic acid (AHBA)
Chain Length: 8
Sugar Unit: none
Classification: Ansamycin
Activity: Antitumor
Composition: C30H42N2O9, Herbimycin A

References
Insights into the biosynthesis of the benzoquinone ansamycins geldanamycin and herbimycin, obtained by gene sequencing and disruption. Rascher A, Hu Z, Buchanan GO, Reid R, Hutchinson CR. Appl Environ Microbiol. 71 (2005) 4862-71, PMID 16085885